Glycerol degradation via glycerol kinase pathway in Desulfitobacterium hafniense (strain DSM 10664 / DCB-2)

Class: Polyol metabolism

Sub-pathway: sn-glycerol 3-phosphate from glycerol
Step 1 of 1: Glycerol kinase, gene glpK (Dhaf_4681), UniProt B8FXS7, EC 2.7.1.30
  glycerol + ATP = sn-glycerol 3-phosphate + ADP + H(+) [RHEA:21644]
  Regulation: Activated by phosphorylation and inhibited by fructose 1,6-bisphosphate (FBP).
  Evidence for the pathway: by sequence model
